MNXR186881: reaction in the MetaNetX namespace

Reaction: Chlorophyllide-e + (2E,6E)-farnesyl diphosphate = diphosphate + a bacteriochlorophyll e
Not balanced or not checked.
Compounds:
- Chlorophyllide-e (MNXM1100979; seedM:cpd36140), C34H31MgN4O5*3, charge -1, SMILES [*]CC1=C2C=C3C(CC([*])[*])=C(C=O)C4=CC5=C(C(C)O)C(C)=C6C(C)=C7[C@@H](C)[C@H](CCC(=O)[O-])C8=C9CC(=O)C1=C9N2[Mg](N56)(N78)~N43
- (2E,6E)-farnesyl diphosphate (MNXM1363833; chebi:175763), C15H25O7P2, charge -3, SMILES CC(C)=CCC/C(C)=C/CC/C(C)=C/COP(=O)([O-])OP(=O)([O-])[O-]
- diphosphate (MNXM11; chebi:33019), HO7P2, charge -3, SMILES [H]OP(=O)([O-])OP(=O)([O-])[O-]
- a bacteriochlorophyll e (MNXM43249; metacycM:CPD-9094), C49H54MgN4O5*3, charge -1, SMILES [*]CC1=C2C(=O)[CH-]C3=C2N2C1=CC1=N4C(=CC5=C(C(C)O)C(C)=C6C(C)=C7[C@@H](C)[C@H](CCC(=O)OC/C=C(\C)CC/C=C(\C)CCC=C(C)C)C3=N7~[Mg]2~4N56)C(C=O)=C1CC([*])[*]

The same reaction in each source database:
- ModelSEED rxn46450: H+ + Farnesyldiphosphate + Chlorophyllide-e = PPi + bacteriochlorophyll e
